A mathematical model

62. XCH_GLC: GLCx [extracellular] <=> GLCp [cell_periplasm]
   rate = Function_for_XCH_RMM(Vmax, GLCx, GLCp, Km)
   with Vmax = 100, Km = 10
63. PIT: Pp [cell_periplasm] + Hout [cell_periplasm] <=> P [cell_cytoplasm] + Hin [cell_cytoplasm]
   modifiers: Hout [cell_periplasm], Hin [cell_cytoplasm]
   rate = Function_for_PIT(Vmax, Hout, Hin, Pp, KmPp, Kr, P, KmP)
   with Vmax = 7.146, KmPp = 0.025, Kr = 0.1, KmP = 12.18
64. XCH_P: Px [extracellular] <=> Pp [cell_periplasm]
   rate = Function_for_XCH_RMM(Vmax, Px, Pp, Km)
   with Vmax = 100, Km = 10
65. XCH_ACE1: ACE [cell_cytoplasm] <=> ACEp [cell_periplasm]
   rate = Function_for_XCH_RMM(Vmax, ACEx, ACEp, Km)
   with Vmax = 100, Km = 10
66. _ACE_OUT: ACEx [extracellular] => (nothing)
   rate = extracellular * k1 * ACEx_0
   with k1 = 0
67. XCH_ACE2: ACEp [cell_periplasm] <=> ACEx [extracellular]
   rate = Function_for_XCH_RMM(Vmax, ACEp, ACEx_0, Km)
   with Vmax = 100, Km = 10
68. GL6P_HYDROLYSIS: GL6P [cell_cytoplasm] <=> PGN [cell_cytoplasm]
   rate = cell * Function_for_GL6P_HYDROLYSIS(KGl6Phydrol, GL6P, PGN, KeqGl6Phydrol)
   with KGl6Phydrol = 0.000167, KeqGl6Phydrol = 42.8
69. _1_1_G3pD: DAP [cell_cytoplasm] + NADPH [cell_cytoplasm] <=> G3P [cell_cytoplasm] + NADP [cell_cytoplasm]
   rate = cell * Function_for__1_1_G3PD2(DAP, NADPH, G3P, NADP, Keq, Kma, Kmp, Kmb, Kmq, Vmax)
   with Keq = 900, Kma = 0.18, Kmp = 0.03, Kmb = 0.0034, Kmq = 0.165, Vmax = 0.03095
70. _1_2_G3pP: G3P [cell_cytoplasm] => GLY [cell_cytoplasm] + P [cell_cytoplasm]
   rate = cell * Henri_Michaelis_Menten__irreversible(G3P, Km, V)
   with Km = 2.9, V = 0.7741
71. _1_3_GlyK: ATP [cell_cytoplasm] + GLY [cell_cytoplasm] => ADP [cell_cytoplasm] + G3P [cell_cytoplasm]
   rate = cell * Function_for__1_3_GlyK(Vmax, ATP, GLY, Kia, Kmb, Kma)
   with Vmax = 0.2052, Kia = 0.086, Kmb = 0.0054, Kma = 0.0081
72. _1_4_AccC: ACCOA [cell_cytoplasm] + ATP [cell_cytoplasm] => MCOA [cell_cytoplasm] + ADP [cell_cytoplasm]
   rate = cell * Function_for__1_4_ACCOAC(Vmax, ACCOA, Kma, MCOA, Kip, ATP, Kmb)
   with Vmax = 0.2914, Kma = 0.018, Kip = 0.07, Kmb = 0.06
73. _2_3_SynthACCOA: ACCOA [cell_cytoplasm] => (nothing)
   rate = cell * k1 * ACCOA
   with k1 = 0.697996
74. _2_4_SynthMCOA: MCOA [cell_cytoplasm] => (nothing)
   rate = cell * k1 * MCOA
   with k1 = 0.0925
75. _1_5_GluD: AKG [cell_cytoplasm] + NADPH [cell_cytoplasm] => LGLU [cell_cytoplasm] + NADP [cell_cytoplasm]
   rate = cell * Bi__irreversible(vmax, AKG, NADPH, Kma, Kmb)
   with vmax = 0.1716, Kma = 0.495, Kmb = 0.037
76. _1_6_AspAT: OAA [cell_cytoplasm] + LGLU [cell_cytoplasm] <=> ASP [cell_cytoplasm] + AKG [cell_cytoplasm]
   rate = cell * Function_for__1_6_AspTA(Vmax, OAA, LGLU, ASP, AKG, Keq, Kmb, Kma, Kmp, Kmq)
   with Vmax = 2.5548, Keq = 3.2, Kmb = 0.19, Kma = 19.07, Kmp = 0.437, Kmq = 2.94
77. _1_7_AspC: ASP [cell_cytoplasm] => BA [cell_cytoplasm]
   rate = cell * Henri_Michaelis_Menten__irreversible(ASP, Km, V)
   with Km = 0.1555, V = 57
78. _2_5_SynthLGLU: LGLU [cell_cytoplasm] => (nothing)
   rate = cell * k1 * LGLU
   with k1 = 0.3826
79. _2_6_SynthASP: ASP [cell_cytoplasm] => (nothing)
   rate = cell * k1 * ASP
   with k1 = 0.0518
80. _2_7_SynthBA: BA [cell_cytoplasm] => (nothing)
   rate = cell * k1 * BA
   with k1 = 1e-05
81. _3_1_GlyDh: GLY [cell_cytoplasm] => 3HPA [cell_cytoplasm]
   modifier: B12 [cell_cytoplasm] (raises the rate)
   rate = cell * Specific_activation__irrev(GLY, B12, Kms, V, Ka)
   with Kms = 8.3, V = 0.621, Ka = 0.008
82. _3_2_3hpD: 3HPA [cell_cytoplasm] + NAD [cell_cytoplasm] => 3HP [cell_cytoplasm] + NADH [cell_cytoplasm]
   rate = cell * function(vmax, _3HPA, Kma, _3HP, Ki, NAD, Kmb)
   with vmax = 2854, Kma = 0.49, Ki = 0.12, Kmb = 0.8
83. _6_1_3hpcoaS: 3HP [cell_cytoplasm] + COA [cell_cytoplasm] + ATP [cell_cytoplasm] => 3HPCOA [cell_cytoplasm] + 2 P [cell_cytoplasm] + AMP [cell_cytoplasm]
   rate = cell * Function_for__6_1_3hpcoaS(Vmax, _3HP, COA, ATP, KmACE, KmATP, KmCOA)
   with Vmax = 3600, KmACE = 0.015, KmATP = 0.01, KmCOA = 0.05
84. _6_2_3hpcoaDH: 3HPCOA [cell_cytoplasm] => AACOA [cell_cytoplasm]
   rate = cell * Henri_Michaelis_Menten__irreversible(_3HPCOA, Km, V)
   with Km = 0.06, V = 9600
85. _6_3_AcoaTioE: AACOA [cell_cytoplasm] => AA [cell_cytoplasm] + COA [cell_cytoplasm]
   rate = cell * Henri_Michaelis_Menten__irreversible(AACOA, Km, V)
   with Km = 0.167, V = 55
86. _7_1_XCH_AA1: AA [cell_cytoplasm] <=> AAp [cell_periplasm]
   rate = Function_for_XCH_RMM(Vmax, AA, AAp, Km)
   with Vmax = 100, Km = 10
87. _7_2_XCH_AA2: AAp [cell_periplasm] <=> AAx [extracellular]
   rate = Function_for_XCH_RMM(Vmax, AAp, AAx, Km)
   with Vmax = 100, Km = 10
88. _7_3_XCH_MCOA1: MCOA [cell_cytoplasm] <=> MCOAp [cell_periplasm]
   rate = Function_for_XCH_RMM(Vmax, MCOA, MCOAp, Km)
   with Vmax = 100, Km = 10
89. _7_4_XCH_MCOA2: MCOAp [cell_periplasm] <=> MCOAx [extracellular]
   rate = Function_for_XCH_RMM(Vmax, MCOAp, MCOAx, Km)
   with Vmax = 100, Km = 10
90. _7_5_XCH_BA1: BA [cell_cytoplasm] <=> BAp [cell_periplasm]
   rate = Function_for_XCH_RMM(Vmax, BA, BAp, Km)
   with Vmax = 100, Km = 10
91. _7_6_XCH_BA2: BAp [cell_periplasm] <=> BAx [extracellular]
   rate = Function_for_XCH_RMM(Vmax, BAp, BAx, Km)
   with Vmax = 100, Km = 10
92. _2_1_SynthDAP: DAP [cell_cytoplasm] => (nothing)
   rate = cell * k1 * DAP
   with k1 = 0.020064
93. _7_7_XCH_GLY1: GLY [cell_cytoplasm] <=> GLYp [cell_periplasm]
   rate = Function_for_XCH_RMM(Vmax, GLY, GLYp, Km)
   with Vmax = 100, Km = 10
94. _7_8_XCH_GLY2: GLYp [cell_periplasm] <=> GLYx [extracellular]
   rate = Function_for_XCH_RMM(Vmax, GLYp, GLYx, Km)
   with Vmax = 100, Km = 10
95. _1_8_GlyD: GLY [cell_cytoplasm] + NAD [cell_cytoplasm] => DAH [cell_cytoplasm] + NADH [cell_cytoplasm]
   rate = cell * Rate_Law_for__1_8_GlyDh(Vmax, GLY, J3, L3, NAD, K3)
   with Vmax = 14.7167, J3 = 47.83, L3 = 0.98, K3 = 1.385
96. _1_9_DhaPT: DAH [cell_cytoplasm] + PEP [cell_cytoplasm] => DAP [cell_cytoplasm] + PYR [cell_cytoplasm]
   rate = cell * k1 * DAH * PEP
   with k1 = 0.0586

Rules and equations
- MgFDP = MG * FDP / (KdFDPMg + MG)
- MgADP = MG * ADP / (KdADPMg + MG)
- MgATP = MG * ATP / (KdATPMg + MG)

Functions
- Henri_Michaelis_Menten__irreversible(substrate, Km, V) = V * substrate / (Km + substrate)
- Specific_activation__irrev(substrate, Activator, Kms, V, Ka) = V * substrate * Activator / (Kms * Ka + (Kms + substrate) * Activator)
- Bi__irreversible(vmax, A, B, Kma, Kmb) = vmax * A * B / (Kma * Kmb + A * Kmb + B * Kma + A * B)
- Function_for_FBA(DAP, FDP, GAP, Keq, KmDAP, KmFDP, KmGAP, KmPEP, PEP, Vmax) = Vmax * (FDP - DAP * GAP / Keq) / KmFDP / (1 + FDP / KmFDP + DAP / KmDAP + DAP / KmDAP * GAP / KmGAP + PEP / KmPEP)
- Function_for_TPI(DAP, GAP, Keq, KmDAP, KmGAP, Vmax) = Vmax * (DAP - GAP / Keq) / KmDAP / (1 + DAP / KmDAP + GAP / KmGAP)
- Function_for_PFK(ATP, F6P, FDP, KefrADP, KefrPEP, KeftADP, KeftPEP, Keq, KirADP, KirATP, KirF6P, KirFDP, KitADP, KitATP, KitF6P, KitFDP, KmrADP, KmrATPMg, KmrF6P, KmrFDP, KmtADP, KmtATPMg, KmtF6P, KmtFDP, L0, MgADP, MgATP, PEP, Vmax, Wr, Wt, n) = Vmax * n * (MgATP * F6P - MgADP * FDP / Keq) / (KirF6P * KmrATPMg) / (1 + KmrFDP / KirFDP * MgADP / KmrADP + KmrF6P / KirF6P * MgATP / KmrATPMg + KmrFDP / KirFDP * MgADP / KmrADP * F6P / KirF6P + MgATP / KmrATPMg * F6P / KirF6P + MgADP / KirADP * MgATP / KmrATPMg * F6P / KirF6P + (1 + (ATP - MgATP) / KirATP) * F6P / KirF6P + FDP / KirFDP + MgADP / KmrADP * FDP / KirFDP + KmrF6P / KirF6P * MgATP / KmrATPMg * FDP / KirFDP + Wr * KmrF6P / KirF6P * MgADP / KirADP * MgATP / KmrATPMg * FDP / KmrFDP) / (1 + L0 * ((1 + KmtFDP / KitFDP * MgADP / KmtADP + KmtF6P / KitF6P * MgATP / KmtATPMg + KmtFDP / KitFDP * MgADP / KmtADP * F6P / KitF6P + MgATP / KmtATPMg * F6P / KitF6P + MgADP / KitADP * MgATP / KmtATPMg * F6P / KitF6P + (1 + (ATP - MgATP) / KitATP) * F6P / KitF6P + FDP / KitFDP + MgADP / KmtADP * FDP / KitFDP + KmtF6P / KitF6P * MgATP / KmtATPMg * FDP / KitFDP + Wt * KmtF6P / KitF6P * MgADP / KitADP * MgATP / KmtATPMg * FDP / KmtFDP) * (1 + MgADP / KeftADP + PEP / KeftPEP + MgADP / KeftADP * PEP / KeftPEP) / ((1 + KmrFDP / KirFDP * MgADP / KmrADP + KmrF6P * MgATP / (KirF6P * KmrATPMg) + KmrFDP / KirFDP * MgADP / KmrADP * F6P / KirF6P + MgATP / KmrATPMg * F6P / KirF6P + MgADP / KirADP * MgATP / KmrATPMg * F6P / KirF6P + (1 + (ATP - MgATP) / KirATP) * F6P / KirF6P + FDP / KirFDP + MgADP / KmrADP * FDP / KirFDP + KmrF6P / KirF6P * MgATP / KmrATPMg * FDP / KirFDP + Wr * KmrF6P / KirF6P * MgADP / KirADP * MgATP / KmrATPMg * FDP / KmrFDP) * (1 + MgADP / KefrADP + PEP / KefrPEP + MgADP / KefrADP * PEP / KefrPEP)))^n)
- Function_for_PGI(F6P, G6P, Keq, KmF6P, KmG6P, KmPEP, PEP, Vmax, PGN, KmPGN) = Vmax * (G6P - F6P / Keq) / KmG6P / (1 + F6P / KmF6P + G6P / KmG6P + PEP / KmPEP + PGN / KmPGN)
- Function_for_ENO(Keq, KmPEP, KmPGA2, PEP, PGA2, Vmax) = Vmax * (PGA2 - PEP / Keq) / KmPGA2 / (1 + PGA2 / KmPGA2 + PEP / KmPEP)
- Function_for_PYK(ADP, FDP, G6P, GL6P, KefrFDP, KefrG6P, KefrGL6P, KefrR5P, KefrRU5P, KefrS7P, KefrX5P, KeftATP, KeftSUCCOA, KirADP, KirATP, KirPEP, KirPYR, KirPyrATP, KitADP, KitATP, KitPEP, KitPYR, KitPyrATP, KmrADPMg, KmrPEP, KmtADPMg, KmtPEP, L0, MgADP, MgATP, PEP, PYR, R5P, RU5P, S7P, SUCCOA, Vmax, X5P, n) = Vmax * n * PEP * MgADP / (KirPEP * KmrADPMg) / (1 + KmrPEP / KirPEP * MgADP / KmrADPMg + MgATP / KirATP + MgADP / KmrADPMg * PEP / KirPEP + KmrADPMg / KmrADPMg * (1 + (ADP - MgADP) / KirADP) * PEP / KirPEP + PYR / KirPYR + MgATP / KirPyrATP * PYR / KirPYR) / (1 + L0 * ((1 + KmtPEP / KitPEP * MgADP / KmtADPMg + MgATP / KitATP + MgADP * PEP / (KitPEP * KmtADPMg) + (1 + (ADP - MgADP) / KitADP) * PEP / KitPEP + PYR / KitPYR + MgATP / KitPyrATP * PYR / KitPYR) * (1 + SUCCOA / KeftSUCCOA + MgATP * SUCCOA / (KeftATP * KeftSUCCOA)) / ((1 + KmrPEP / KirPEP * MgADP / KmrADPMg + MgATP / KirATP + MgADP / KmrADPMg * PEP / KirPEP + (1 + (ADP - MgADP) / KirADP) * PEP / KirPEP + PYR / KirPYR + MgATP / KirPyrATP * PYR / KirPYR) * (1 + FDP / KefrFDP + G6P / KefrG6P + GL6P / KefrGL6P + R5P / KefrR5P + RU5P / KefrRU5P + S7P / KefrS7P + X5P / KefrX5P)))^n)
- Function_for_GDH(BPG, GAP, Keq, KmBPG, KmGAP, KmNAD, KmNADH, KmP, NAD, NADH, P, Vmax) = Vmax * (P * GAP * NAD - BPG * NADH / Keq) / (KmP * KmGAP * KmNAD) / ((1 + P / KmP) * (1 + GAP / KmGAP) * (1 + NAD / KmNAD) + (1 + BPG / KmBPG) * (1 + NADH / KmNADH) - 1)
- Function_for_GPM(Keq, KmPGA2, KmPGA3, PGA2, PGA3, Vmax) = Vmax * (PGA3 - PGA2 / Keq) / KmPGA3 / (1 + PGA3 / KmPGA3 + PGA2 / KmPGA2)
- Function_for_PGK(BPG, Keq, KmADPMg, KmATPMg, KmBPG, KmPGA3, MgADP, MgATP, PGA3, Vmax) = Vmax * (MgADP * BPG - MgATP * PGA3 / Keq) / (KmADPMg * KmBPG) / (1 + MgADP / KmADPMg + BPG / KmBPG + MgADP / KmADPMg * BPG / KmBPG + MgATP / KmATPMg + PGA3 / KmPGA3 + MgATP / KmATPMg * PGA3 / KmPGA3)
- Function_for_NDH2(Vmax, NADH, Q, NAD, QH2, Keq) = Vmax * (NADH * Q - NAD * QH2 / Keq)
- Function_for_SQR(FADH2, Q, FAD, QH2, Keq, Vmax) = Vmax * (FADH2 * Q - FAD * QH2 / Keq)
- Function_for_DOS(AMP, CAMP, Keq, k) = k * (CAMP - AMP / Keq)
- Function_for__1_1_G3PD2(A, B, P, Q, Keq, Kma, Kmp, Kmb, Kmq, Vmax) = Vmax * (A * B - P * Q / Keq) / (Kma * Kmb) / ((1 + A / Kma) * (1 + B / Kmb) + (1 + P / Kmp) * (1 + Q / Kmq) - 1)
- Function_for_EDD(KDPG, Keq, KmKDPG, KmPGN, PGN, Vmax) = Vmax * (PGN - KDPG / Keq) / KmPGN / (1 + PGN / KmPGN + KDPG / KmKDPG)
- Function_for__1_3_GlyK(Vmax, A, B, Kia, Kmb, Kma) = Vmax * A * B / (Kia * Kmb + Kmb * A + Kma * B + A * B)
- Function_for_ADK(ADP, AMP, ATP, Keq, k) = k * (AMP * ATP - ADP^2 / Keq)
- Function_for_PTS_0(KmPEP, KmPYR, PEP, PYR, ei, eiP, kF, kR) = kF * ei * PEP^2 / (KmPEP^2 + PEP^2) - kR * eiP * PYR^2 / (KmPYR^2 + PYR^2)
- Function_for_PIT(Vmax, Hout, Hin, Pp, KmPp, Kr, P, KmP) = Vmax * ((ln(Hout / Hin) / ln(10))^2 / (1 + (ln(Hout / Hin) / ln(10))^2) * Pp / (KmPp + Pp) - Kr / (1 + (ln(Hout / Hin) / ln(10))^2) * P / (KmP + P))
- Function_for_ATP_MAINTENANCE(Vmax, ADP, P, ATP, Keq) = Vmax * (ATP - ADP * P / Keq)
- Function_for_MDH(Keq, KiNAD, KiNADH, KiOAA, KmMAL, KmNAD, KmNADH, KmOAA, MAL, NAD, NADH, OAA, Vmax) = Vmax * (NADH * OAA - MAL * NAD / Keq) / (KiNADH * KmOAA) / (1 + KmNAD / KiNAD * MAL / KmMAL + NAD / KiNAD + MAL / KmMAL * NAD / KiNAD + NADH / KiNADH + KmNAD / KiNAD * MAL / KmMAL * NADH / KiNADH + KmNADH / KiNADH * OAA / KmOAA + KmNADH / KiNADH * NAD / KiNAD * OAA / KmOAA + MAL * NAD * OAA / (KiNAD * KiOAA * KmMAL) + NADH / KiNADH * OAA / KmOAA + Keq * KiNADH * KmOAA / (KiNAD * KmMAL) * KmNAD / KiNAD * MAL / KmMAL * NADH / KmNADH * OAA / KiOAA)
- Function_for_CYTBO(Vmax, Hin, Hout, Keq, O2, QH2, Q) = Vmax / (1 + (ln(Hout / Hin) / ln(10))^2) * (QH2^2 * O2 - Q^2 / Keq)
- Function_for_PNT(Keq, NAD, NADH, NADP, NADPH, k) = k * (NAD * NADPH - NADH * NADP / Keq)
- Function_for_CYA(ATP, CAMP, Keq, P, k, eiiaP, KaeiiaP) = k * (ATP - CAMP * P^2 / Keq) * eiiaP / (eiiaP + KaeiiaP)
- Function_for_GLC_FEED(FEED, cell, extracellular) = cell * FEED / extracellular
- Function_for_ACK(ACEx, ACP, ADP, ATP, Keq, KmACE, KmACP, KmADP, KmATP, Vmax, cell) = cell * Vmax * (ACP * ADP - ACEx * ATP / Keq) / (KmACP * KmADP) / ((1 + ACP / KmACP + ACEx / KmACE) * (1 + ADP / KmADP + ATP / KmATP))
- Function_for_ACS(ACEx, ATP, COA, KmACE, KmATP, KmCOA, Vmax, cell) = cell * Vmax * ACEx * ATP * COA / (KmACE * KmATP * KmCOA) / ((1 + ACEx / KmACE) * (1 + ATP / KmATP) * (1 + COA / KmCOA))
- Function_for_ATP_SYN(Vmax, Hin, Hout, ADP, P, ATP, Keq) = Vmax * (ln(Hout / Hin) / ln(10))^4 / (1 + (ln(Hout / Hin) / ln(10))^4) * (ADP * P - ATP / Keq)
- Function_for_ACEA(GLX, ICIT, KdICITsuc, KdPEP, KdPEPglx, KdPEPicit, KdPGA3, KdSUC, Keq, KmGLX, KmICIT, KmSUC, PEP, PGA3, SUC, Vmax) = Vmax * (ICIT - GLX * SUC / Keq) / KmICIT / (1 + ICIT / KmICIT * (1 + PEP / KdPEPicit) + SUC / KdSUC * (1 + ICIT / KdICITsuc) + KmSUC / KdSUC * GLX / KmGLX * (1 + PEP / KdPEPglx) + GLX / KmGLX * SUC / KdSUC + PEP / KdPEP + PGA3 / KdPGA3)
- Function_for_ACEK_2(Keq, P, icd, icdP, k) = k * (icdP - icd * P / Keq)
- Function_for_ACEK_1(ADP, ATP, Keq, icd, icdP, k) = k * (ATP * icd - ADP * icdP / Keq)
- Function_for_EDA(GAP, KDPG, Keq, KmGAP, KmKDPG, KmPYR, PYR, Vmax) = Vmax * (KDPG - GAP * PYR / Keq) / KmKDPG / (1 + KDPG / KmKDPG + (1 + GAP / KmGAP) * (1 + PYR / KmPYR) - 1)
- Function_for_PTA(ACCOA, ACP, COA, Keq, KiACCOA, KiACP, KiCOA, KiP, KmACP, KmP, P, Vmax) = Vmax * (ACCOA * P - ACP * COA / Keq) / (KiACCOA * KmP) / (1 + ACCOA / KiACCOA + P / KiP + ACP / KiACP + COA / KiCOA + ACCOA * P / (KiACCOA * KmP) + ACP * COA / (KmACP * KiCOA))
- Function_for_ACEB(ACCOA, COA, GLX, Keq, KmACCOA, KmCOA, KmGLX, KmMAL, MAL, Vmax) = Vmax * (ACCOA * GLX - COA * MAL / Keq) / (KmACCOA * KmGLX) / ((1 + ACCOA / KmACCOA) * (1 + GLX / KmGLX) + (1 + COA / KmCOA) * (1 + MAL / KmMAL) - 1)
- Function_for_NDH1(Vmax, Hin, Hout, NADH, Q, NAD, QH2, Keq) = Vmax / (1 + (ln(Hout / Hin) / ln(10))^2) * (NADH * Q - NAD * QH2 / Keq)
- Function_for_PTS_4(G6P, GLCx, KmG6P, KmGLC, cell, eiicb, eiicbP, kF, kR) = cell * (kF * eiicbP * GLCx / (KmGLC + GLCx) - kR * eiicb * G6P / (KmG6P + G6P))
- Function_for_GROWTH(Vmax, G6P, E4P, PGA3, OAA, AKG, PYR, R5P, PEP, GAP, F6P, NADPH, ACCOA, NAD, ATP, KmG6P, KmE4P, KmPGA3, KmOAA, KmAKG, KmPYR, KmR5P, KmPEP, KmGAP, KmF6P, KmNADPH, KmACCOA, KmNAD, KmATP) = Vmax * G6P * E4P * PGA3 * OAA * AKG * PYR * R5P * PEP * GAP * F6P * NADPH * ACCOA * NAD * ATP / (KmG6P * KmE4P * KmPGA3 * KmOAA * KmAKG * KmPYR * KmR5P * KmPEP * KmGAP * KmF6P * KmNADPH * KmACCOA * KmNAD * KmATP) / ((1 + G6P / KmG6P) * (1 + E4P / KmE4P) * (1 + PGA3 / KmPGA3) * (1 + OAA / KmOAA) * (1 + AKG / KmAKG) * (1 + PYR / KmPYR) * (1 + R5P / KmR5P) * (1 + PEP / KmPEP) * (1 + GAP / KmGAP) * (1 + F6P / KmF6P) * (1 + NADPH / KmNADPH) * (1 + ACCOA / KmACCOA) * (1 + NAD / KmNAD) * (1 + ATP / KmATP))
- Function_for_GL6P_HYDROLYSIS(KGl6Phydrol, GL6P, PGN, KeqGl6Phydrol) = KGl6Phydrol * (GL6P - PGN / KeqGl6Phydrol)
- Function_for_XCH_RMM(Vmax, S, P, Km) = Vmax * (S / Km - P / Km) / (1 + S / Km + P / Km)
- Function_for__1_4_ACCOAC(Vmax, A, Kma, P, Kip, B, Kmb) = Vmax * A / (Kma * P / Kip + A) * B / (Kmb + B)
- Function_for__1_6_AspTA(Vmax, A, B, P, Q, Keq, Kmb, Kma, Kmp, Kmq) = Vmax * (A * B - P * Q / Keq) / (Kmb * A + Kma * B + Kma * Kmb * P / Kmp + Kma * Kmb * Q / Kmq + A * B + A * P * Kmb / Kmp + B * Q * Kma / Kmq + Kma * Kmb * P * Q / (Kmp * Kmq))
- Function_for__6_1_3hpcoaS(Vmax, ACEx, ATP, COA, KmACE, KmATP, KmCOA) = Vmax * ACEx * ATP * COA / (KmACE * KmATP * KmCOA) / ((1 + ACEx / KmACE) * (1 + ATP / KmATP) * (1 + COA / KmCOA))
- Rate_Law_for__1_8_GlyDh(Vmax, H3, J3, L3, I3, K3) = Vmax * (H3 / J3)^L3 / (1 + (H3 / J3)^L3) * (I3 / K3)^L3 / (1 + (I3 / K3)^L3)
- function(vmax, A, Kma, I, Ki, B, Kmb) = vmax * A / (Kma * (1 + I / Ki) + A) * B / (Kmb + B)
- Function_for_RPE(Keq, KmRU5P, KmX5P, RU5P, Vmax, X5P) = Vmax * (RU5P - X5P / Keq) / KmRU5P / (1 + RU5P / KmRU5P + X5P / KmX5P)
- Function_for_GND(ATP, FDP, HCO3, KdHCO3, KdHCO3NADPH, KdNADP, KdNADPH, KdRu5P, KefATP, KefFbP, KefNADPATP, KefNADPFbP, Keq, KmHCO3, KmNADP, KmNADPH, KmPGN, KmRU5P, NADP, NADPH, PGN, RU5P, Vmax) = Vmax * (NADP * PGN - NADPH * RU5P * HCO3 / Keq) / (KdNADP * KmPGN) / (1 + NADP / KdNADP + FDP / KefFbP + NADP / KdNADP * FDP / KefNADPFbP + KmNADP / KdNADP * PGN / KmPGN + NADP / KdNADP * PGN / KmPGN + ATP / KefATP + ATP / KefNADPATP * KmNADP / KdNADP * PGN / KmPGN + HCO3 / KdHCO3 + NADPH / KdNADPH + RU5P / KdRu5P + HCO3 / KdHCO3 * NADPH / KdHCO3NADPH + HCO3 / KdHCO3 * KmNADPH / KdHCO3NADPH * RU5P / KmRU5P + HCO3 / KdHCO3 * NADPH / KdHCO3NADPH * RU5P / KmRU5P + KmHCO3 / KdHCO3 * NADPH / KdHCO3NADPH * RU5P / KmRU5P)
- Function_for_PPC(ACCOA, ASP, CIT, CYS, FDP, FUM, HCO3, KdrOAA, KdrPEP, KdtOAA, KdtPEP, KefrACCOA, KefrASP, KefrCIT, KefrCYS, KefrFDP, KefrFDPACCOA, KefrFUM, KefrMAL, KefrSUC, KeftACCOA, KeftASP, KeftCIT, KeftCYS, KeftFDP, KeftFDPACCOA, KeftFUM, KeftMAL, KeftSUC, Keq, KmrHCO3, KmrOAA, KmrP, KmrPEP, KmtHCO3, KmtOAA, KmtP, KmtPEP, L0, MAL, OAA, P, PEP, SUC, Vmax, n) = Vmax * n * (PEP * HCO3 - OAA * P / Keq) / (KdrPEP * KmrHCO3) / (1 + KmrPEP / KdrPEP * HCO3 / KmrHCO3 + KmrOAA / KdrOAA * P / KmrP + OAA / KdrOAA + P / KmrP * OAA / KdrOAA + HCO3 / KmrHCO3 * PEP / KdrPEP + PEP / KdrPEP) / (1 + L0 * ((1 + ACCOA / KeftACCOA + FDP / KeftFDP + FDP / KeftFDP * ACCOA / KeftFDPACCOA) * (1 + KmtPEP / KdtPEP * HCO3 / KmtHCO3 + KmtOAA / KdtOAA * P / KmtP + OAA / KdtOAA + P / KmtP * OAA / KdtOAA + HCO3 / KmtHCO3 * PEP / KdtPEP + PEP / KdtPEP) * (1 + ASP / KeftASP + CYS / KeftCYS + CIT / KeftCIT + FUM / KeftFUM + MAL / KeftMAL + SUC / KeftSUC) / ((1 + ACCOA / KefrACCOA + FDP / KefrFDP + FDP / KefrFDP * ACCOA / KefrFDPACCOA) * (1 + KmrPEP / KdrPEP * HCO3 / KmrHCO3 + KmrOAA / KdrOAA * P / KmrP + OAA / KdrOAA + P / KmrP * OAA / KdrOAA + HCO3 / KmrHCO3 * PEP / KdrPEP + PEP / KdrPEP) * (1 + ASP / KefrASP + CYS / KefrCYS + CIT / KefrCIT + FUM / KefrFUM + MAL / KefrMAL + SUC / KefrSUC)))^n)
- Function_for_FBP(AMP, F6P, FDP, KdFDPMg, KirAMP, KirAMPFDP, KirF6P, KirF6PMg, KirFDP, KirFDPMg, KirFDPMgMg, KirP, KirPF6P, KirPF6PMg, KirPMg, KitAMP, KitAMPFDP, KitF6P, KitF6PMg, KitFDP, KitFDPMg, KitFDPMgMg, KitP, KitPF6P, KitPF6PMg, KitPMg, KmrFDP, KmrMg, KmtFDP, KmtMg, L0, MG, MgFDP, P, Vmax, n) = Vmax * n * MgFDP / KirFDPMg / (1 + KmrFDP / KirFDP * MG / KmrMg + P / KirP + P / KirP * MG / KirPMg + F6P / KirF6P + F6P / KirF6P * MG / KirF6PMg + P / KirP * F6P / KirPF6P + P / KirP * F6P / KirPF6P * MG / KirPF6PMg + (FDP - MgFDP) / KirFDP + KdFDPMg / KmrMg * MgFDP / KirFDP + AMP / KirAMP + MgFDP / KirFDPMg + MgFDP / KirFDPMg * MG / KirFDPMgMg + AMP / KirAMP * (FDP - MgFDP) / KirAMPFDP) / (1 + L0 * ((1 + KmtFDP / KitFDP * MG / KmtMg + P / KitP + P / KitP * MG / KitPMg + F6P / KitF6P + F6P / KitF6P * MG / KitF6PMg + P / KitP * F6P / KitPF6P + P / KitP * F6P / KitPF6P * MG / KitPF6PMg + (FDP - MgFDP) / KitFDP + KdFDPMg / KmtMg * MgFDP / KitFDP + AMP / KitAMP + MgFDP / KitFDPMg + MgFDP / KitFDPMg * MG / KitFDPMgMg + AMP / KitAMP * (FDP - MgFDP) / KitAMPFDP) / (1 + KmrFDP / KirFDP * MG / KmrMg + P / KirP + P / KirP * MG / KirPMg + F6P / KirF6P + F6P / KirF6P * MG / KirF6PMg + P / KirP * F6P / KirPF6P + P / KirP * F6P / KirPF6P * MG / KirPF6PMg + (FDP - MgFDP) / KirFDP + KdFDPMg / KmrMg * MgFDP / KirFDP + AMP / KirAMP + MgFDP / KirFDPMg + MgFDP / KirFDPMg * MG / KirFDPMgMg + AMP / KirAMP * (FDP - MgFDP) / KirAMPFDP))^n)
- Function_for_RPI(E4P, Keq, KmE4P, KmR5P, KmRU5P, R5P, RU5P, Vmax) = Vmax * (RU5P - R5P / Keq) / KmRU5P / (1 + RU5P / KmRU5P + R5P / KmR5P + E4P / KmE4P)
- Function_for_LPD(AKG, COA, KdAKG, KmAKG, KmCOA, KmNAD, NAD, Vmax, alpha) = Vmax * COA * AKG * NAD * (1 - AKG / KdAKG) / (KmCOA * KmAKG * KmNAD) / (COA / KmCOA * AKG / KmAKG + COA / KmCOA * NAD / KmNAD + AKG / KmAKG * NAD / KmNAD + COA / KmCOA * AKG / KmAKG * NAD / KmNAD - AKG / KdAKG * (COA / KmCOA * AKG / KmAKG + AKG / KmAKG * NAD / KmNAD + alpha * COA / KmCOA * AKG / KmAKG * NAD / KmNAD))
- Function_for_MQO(Keq, KmMAL, KmOAA, KmQ, KmQH2, MAL, OAA, Q, QH2, Vmax) = Vmax * (MAL * Q - OAA * QH2 / Keq) / (KmMAL * KmQ) / ((1 + MAL / KmMAL) * (1 + Q / KmQ) + (1 + OAA / KmOAA) * (1 + QH2 / KmQH2) - 1)
- Function_for_PCK(ADP, HCO3, Keq, KmADP, KmATP, KmHCO3, KmOAA, KmPEP, MgADP, MgATP, OAA, PEP, Vmax) = Vmax * (MgATP * OAA - HCO3 * MgADP * PEP / Keq) / (KmATP * KmOAA) / (1 + HCO3 / KmHCO3 + HCO3 / KmHCO3 * ADP / KmADP + MgADP / KmADP + MgATP / KmATP + OAA / KmOAA + MgATP / KmATP * OAA / KmOAA + HCO3 / KmHCO3 * PEP / KmPEP + PEP / KmPEP + HCO3 / KmHCO3 * MgADP / KmADP * PEP / KmPEP + MgADP / KmADP * PEP / KmPEP)
- Function_for_F6P_E4P_TKT(E4P, F6P, Keq, kcat, tkt, tktC2) = kcat * (E4P * tktC2 - F6P * tkt / Keq)
- Function_for_S7P_E4P_TAL(E4P, Keq, S7P, kcat, tal, talC3) = kcat * (S7P * tal - E4P * talC3 / Keq)
- Function_for_F6P_GAP_TAL(F6P, GAP, Keq, kcat, tal, talC3) = kcat * (GAP * talC3 - F6P * tal / Keq)
- Function_for_PPS(ADP, AKG, AMP, ATP, KdADPMg, KdAMP, KdATPMg, KdATPMgPPS, KdMg, KdP, KdPEP, KdPYR, KefADP, KefAKG, KefATP, KefOAA, Keq, KmAMP, KmATPMg, KmP, KmPEP, KmPYR, MG, MgADP, MgATP, OAA, P, PEP, PYR, Vmax, W, alpha) = Vmax * (MgATP * PYR - AMP * PEP * P * MG / Keq) / (KmATPMg * KmPYR) / (MgATP / KmATPMg + alpha * P / KdP * MgATP / KmATPMg + alpha * AMP / KdAMP * MgATP / KmATPMg + alpha * P / KdP * AMP / KdAMP * MgATP / KmATPMg + alpha * MG / KdMg * P / KmP * AMP / KdAMP * MgATP / KdATPMgPPS / (W * (1 + MG / KdMg)) + MgATP / KmATPMg * AKG / KefAKG + (1 + MG / KdMg) * AKG / KefAKG * PEP / KmPEP / W + MgATP / KmATPMg * OAA / KefOAA + (1 + MG / KdMg) * OAA / KefOAA * PEP / KmPEP / W + MG / KdMg * P / KmP * AMP / KdAMP / W + alpha * P / KdP * AMP / KdAMP * PEP / KmPEP / W + alpha * MG / KdMg * P / KmP * AMP / KdAMP * PEP / KmPEP / W + alpha * (1 + MG / KdMg) * (KmAMP / KdAMP * P / KmP * PEP / KmPEP + AMP / KdAMP * PEP / KmPEP) / W + (1 + MG / KdMg) * PYR / KmPYR + MgATP / KmATPMg * PYR / KmPYR + KdADPMg / KdMg * P / KmP * MgADP / KefADP * AMP / KdAMP / (W * (1 + MG / KdMg)) + (ADP - MgADP) / KefADP * PYR / KmPYR + KdATPMg / KdMg * P / KmP * AMP / KdAMP * MgATP / KefATP / (W * (1 + MG / KdMg)) + (ATP - MgATP) / KefATP * PYR / KmPYR + (1 + MG / KdMg) * PEP / KmPEP / W + alpha * (1 + MG / KdMg) * PEP / KdPEP * PYR / KmPYR + (1 + MG / KdMg) * PYR / KdPYR * PEP / KmPEP / W)
- Function_for_ZWF(G6P, GL6P, KdG6P, KdGL6P, Keq, KmG6P, KmGL6P, KmNADP, KmNADPH, NADP, NADPH, Vmax) = Vmax * (G6P * NADP - GL6P * NADPH / Keq) / (KdG6P * KmNADP) / (1 + G6P / KdG6P + KmG6P / KdG6P * NADP / KmNADP + G6P / KdG6P * NADP / KmNADP + KmGL6P / KdGL6P * NADPH / KmNADPH + GL6P / KdGL6P * NADPH / KmNADPH)
- Function_for_MAD(ACCOA, ASP, ATP, COA, KefrACCOA, KefrASP, KefrATP, KefrCOA, KeftACCOA, KeftASP, KeftATP, KeftCOA, KirNAD, KitNAD, KmrMAL, KmrMg, KmrMn, KmrNAD, KmtMAL, KmtMg, KmtMn, KmtNAD, L0, MAL, MG, MN, NAD, Vmax, n) = Vmax * n * MAL * NAD / (KmrMAL * KirNAD) / (1 + KmrNAD / KirNAD * MAL / KmrMAL + NAD / KirNAD + MAL / KmrMAL * NAD / KirNAD) * (MG / KmrMg + MN / KmrMn) / (1 + MG / KmrMg + MN / KmrMn) / (1 + L0 * ((1 + ASP / KeftASP) * (1 + MG / KmtMg + MN / KmtMn) * (1 + ATP / KeftATP) * (1 + ACCOA / KeftACCOA + COA / KeftCOA) * (1 + KmtNAD / KitNAD * MAL / KmtMAL + NAD / KitNAD + MAL / KmtMAL * NAD / KitNAD) / ((1 + ASP / KefrASP) * (1 + MG / KmrMg + MN / KmrMn) * (1 + ATP / KefrATP) * (1 + ACCOA / KefrACCOA + COA / KefrCOA) * (1 + KmrNAD / KirNAD * MAL / KmrMAL + NAD / KirNAD + MAL / KmrMAL * NAD / KirNAD)))^n)
- Function_for_GLT(ACCOA, AKG, ATP, CIT, COA, KdACCOA0, KdcsCIT, KdcsCOA, KdcsOAA, Keq, Ki1AKG, Ki1NADH, Ki2AKG, Ki2NADH, KiATP, KmACCOA0, KmOAA0, KmcsCIT, KmcsCOA, NADH, OAA, Vmax) = Vmax * (ACCOA * OAA - CIT * COA / Keq) / (KdACCOA0 * KmOAA0) / (ACCOA / KdACCOA0 * (1 + AKG / Ki1AKG + NADH / Ki1NADH) + ACCOA / KdACCOA0 * OAA / KmOAA0 * (1 + AKG / Ki2AKG + NADH / Ki2NADH) + (1 + ATP / KiATP) * (1 + KmACCOA0 / KdACCOA0 * OAA / KmOAA0) + KmcsCOA / KdcsCOA * CIT / KmcsCIT + KmcsCOA / KdcsCOA * ACCOA / KdACCOA0 * CIT / KmcsCIT + COA / KdcsCOA + CIT / KmcsCIT * OAA / KmOAA0 + ACCOA / KdACCOA0 * CIT / KdcsCIT * OAA / KmOAA0 + KmACCOA0 / KdACCOA0 * COA / KdcsCOA * OAA / KmOAA0 + CIT / KmcsCIT * COA / KdcsCOA * OAA / KdcsOAA)
- Function_for_PGL(G6P, GL6P, Keq, KiG6P, KmGL6P, KmPGN, PGN, Vmax) = Vmax * (GL6P - PGN / Keq) / KmGL6P / (1 + GL6P / KmGL6P + PGN / KmPGN + G6P / KiG6P)
- Function_for_S7P_R5P_TKT(Keq, R5P, S7P, kcat, tkt, tktC2) = kcat * (R5P * tktC2 - S7P * tkt / Keq)
- Function_for_PDH(ACCOA, COA, HCO3, Keq, KmACCOA, KmCOA, KmHCO3, KmNAD, KmNADH, KmPYR, NAD, NADH, PYR, Vmax) = Vmax * (COA * NAD * PYR - ACCOA * NADH * HCO3 / Keq) / (KmCOA * KmNAD * KmPYR) / (ACCOA / KmACCOA + NADH / KmNADH + ACCOA / KmACCOA * NADH / KmNADH + COA / KmCOA * NADH / KmNADH + ACCOA / KmACCOA * COA / KmCOA * NADH / KmNADH + NAD / KmNAD * NADH / KmNADH + COA / KmCOA * NAD / KmNAD * NADH / KmNADH + ACCOA / KmACCOA * PYR / KmPYR + ACCOA / KmACCOA * COA / KmCOA * PYR / KmPYR + COA / KmCOA * (1 + NAD / KmNAD) * PYR / KmPYR + NAD / KmNAD * (1 + COA / KmCOA + PYR / KmPYR)) / (1 + HCO3 / KmHCO3)
- Function_for_ACN_2(ACO, CIT, ICIT, Keq, KmACO, KmCIT, KmICIT, Vmax) = Vmax * (ACO - ICIT / Keq) / KmACO / (1 + ACO / KmACO + ICIT / KmICIT + CIT / KmCIT)
- Function_for_SK(ADP, ATP, COA, Keq, KmADP, KmATP, KmCOA, KmP, KmSUC, KmSUCCOA, P, SUC, SUCCOA, Vmax) = Vmax * (ADP * SUCCOA * P - ATP * COA * SUC / Keq) / (KmADP * KmSUCCOA * KmP) / ((1 + ADP / KmADP) * (1 + SUCCOA / KmSUCCOA) * (1 + P / KmP) + (1 + ATP / KmATP) * (1 + COA / KmCOA) * (1 + SUC / KmSUC) - 1)
- Function_for_X5P_GAP_TKT(GAP, Keq, X5P, kcat, tkt, tktC2) = kcat * (tkt * X5P - GAP * tktC2 / Keq)
- Function_for_ACN_1(ACO, CIT, ICIT, Keq, KmACO, KmCIT, KmICIT, Vmax) = Vmax * (CIT - ACO / Keq) / KmCIT / (1 + CIT / KmCIT + ACO / KmACO + ICIT / KmICIT)
- Function_for_ICD(AKG, ICIT, Keq, KmAKG, KmICIT, KmNADP, KmNADPH, NADP, NADPH, icd, kcat) = icd * kcat * (ICIT * NADP - AKG * NADPH / Keq) / (KmICIT * KmNADP) / ((1 + ICIT / KmICIT) * (1 + NADP / KmNADP) + (1 + AKG / KmAKG) * (1 + NADPH / KmNADPH) - 1)
- Function_for_SDH(FUM, KefFUM, KefSUC, Keq, KmFUM, KmQ, KmQH2, KmSUC, Q, QH2, SUC, Vmax) = Vmax * (SUC * Q - FUM * QH2 / Keq) / (KefSUC * KmQ) / (1 + FUM / KefFUM + KmSUC / KefSUC * Q / KmQ + KmFUM / KefFUM * QH2 / KmQH2 + FUM / KefFUM * QH2 / KmQH2 + SUC / KefSUC + SUC / KefSUC * Q / KmQ)
- Function_for_FUMA(FUM, Keq, KmFUM, KmMAL, MAL, Vmax) = Vmax * (FUM - MAL / Keq) / KmFUM / (1 + FUM / KmFUM + MAL / KmMAL)

Parameters
FEED = 0; KdADPMg = 1.27771; KdATPMg = 0.0847634; KdFDPMg = 5.81; KmICIT_ACN = 9.31352; KmCIT_ACN = 0.0628882; KmACO_ACN = 0.02001; KeqNDH = 27.6193

This is Oliveira2020 - Glycerol pathway for Acrylic Acid production from glycerol (BioModels MODEL2010040005).



Glycerol pathway for Acrylic Acid production from glycerol. (part 2 of 2)